Relations of Homo sapiens ACTG1 in Comparative Toxicogenomics Database, through Pathway Commons
Gene-to-gene relations here were derived automatically, often by joining two papers through a shared chemical. They need not mean that one gene acts on the other.

ACTG1 has its expression controlled by PON1 [PMID 21673326].
ACTG1 has its state changed by ATOX1 [PMID 15359738, 32278528]; ATP7A [PMID 11350187, 14985339, 15359738, 15467011, 15923132, 21336677 and 5 more]; ATP7B [PMID 15359738, 16549536, 24368744, 24522273, 32278528]; CLDN3 [PMID 15359738, 23053666]; CLDN4 [PMID 15359738, 23053666]; MTHFR [PMID 15359738, 24583748]; OGA; SCO1 [PMID 15359738, 21563821]; SCO2 [PMID 15359738, 21563821, 23345593]; SELENBP1 [PMID 15359738, 23720494]; SLC31A1 [PMID 15359738, 25594011, 32278528]; SLC31A2 [PMID 15359738, 24522273]; SMIM1 [PMID 15359738, 23720494].
ACTG1 is affected by 17beta-estradiol [PMID 11179685]; 17beta-hydroxy-17-methylestra-4,9,11-trien-3-one [PMID 17152098]; 2,3,7,8-tetrachlorodibenzodioxine [PMID 11179685]; 2-methylcholine [PMID 21179406]; 3,3'-diindolylmethane [PMID 11179685]; Arsenic Trioxide [PMID 20458559]; Copper [PMID 30911355]; Lactic Acid [PMID 30851411]; Salinomycin [PMID 19682730]; Selenium [PMID 19244175]; acrolein [PMID 32699268]; acrylamide [PMID 32763439]; all-trans-retinoic acid [PMID 23724009]; alpha-pinene [PMID 32699268]; arsenite(3-) [PMID 32076005]; artenimol; benzo[a]pyrene [PMID 20064835, 27901495]; bisphenol A [PMID 30903817, 31675489, 37567409]; bufalin [PMID 23091618]; chelator [PMID 30911355]; cisplatin [PMID 27392435]; copper(II) sulfate [PMID 19549813]; cyclosporin A [PMID 25562108]; cytochalasin D [PMID 28743738]; diallyl trisulfide [PMID 19550292].
ACTG1 is affected by dicrotophos [PMID 28302478]; diuron [PMID 35967413]; doxorubicin [PMID 29803840]; enzyme inhibitor [PMID 23301498]; formaldehyde [PMID 18045764]; genistein [PMID 22228119]; ivermectin [PMID 32959892]; jaspamide [PMID 28743738]; leflunomide [PMID 28988120]; ozone [PMID 32699268]; paracetamol [PMID 22230336]; rigosertib [PMID 22351695]; sodium arsenite [PMID 33939924]; thapsigargin [PMID 22378314]; troglitazone [PMID 19140230]; tunicamycin [PMID 22378314]; volatile organic compound [PMID 32699268]; zinc sulfate [PMID 25162517].
ACTG1 is in a complex with CAPRIN1; UPF1; UPF2; UPF3B.